Ortholog: transcription factor MYB30
KEGG ortholog K23865
Symbol: MYB30

[Pathways]
* Plant-pathogen interaction (map04626)

[Functional classification]
* KEGG Orthology (KO) > Brite Hierarchies > Protein families: genetic information processing > Transcription factors
* Transcription factors > Eukaryotic type > Helix-turn-helix > Tryptophan clusters Myb, Myb-factors

[Genes in model organisms]
* Arabidopsis thaliana (thale cress): MYB30

[References]
* Daniel X et al. A novel myb oncogene homologue in Arabidopsis thaliana related to hypersensitive cell death. Plant J 20:57-66 (1999) doi:10.1046/j.1365-313x.1999.00578.x
